golodirsen
Homo sapiens, Comparative Toxicogenomics Database, MeSH C000710673

Golodirsen affects the splicing of exon mutant form:
- DMD (PMID 32947786)
